Probable mannosyltransferase KTR3 (KTR3, YBR205W, UniProt P38130)

Organism: Saccharomyces cerevisiae S288C
EC: 2.4.1.-
Location: Membrane; Single-pass type II membrane protein (Probable)
General function: Involved in mannosyltransferase activity
Specific function: Possible glycosyltransferase

Reactions:
Beta-1,4-D-Mannosylchitobiosyldiphosphodolichol + Guanosine diphosphate mannose => alpha-D-mannosyl-beta-D-mannosyldiacetylchitobiosyldiphosphodolichol + hydron + Guanosine diphosphate

Pathways:
N-Glycan biosynthesis (PW002501); N-Glycan biosynthesis (ec00510)

Metabolites:
Guanosine diphosphate mannose; Guanosine diphosphate; alpha-D-mannosyl-beta-D-mannosyldiacetylchitobiosyldiphosphodolichol; hydron; beta-D-mannosyldiacetylchitobiosyldiphosphodolichol

Gene Ontology:
Component: cell part; membrane
Function: transferase activity, transferring hexosyl groups; mannosyltransferase activity; alpha-1,2-mannosyltransferase activity; glycolipid 2-alpha-mannosyltransferase activity; catalytic activity; transferase activity; transferase activity, transferring glycosyl groups
Process: metabolic process; macromolecule metabolic process; macromolecule modification; protein modification process; protein amino acid glycosylation

References:
PMID 8368014, PMID 7813418, PMID 14562106, PMID 16107716